Pathways in cancer (SBML model, repository biomodels-net/path2models) (part 1 of 3)

Organism: Homo sapiens
Annotated as: KEGG hsa05200

Model of “Pathways in cancer” in “Homo sapiens (human)”
Original Entry
KGML comment: “Creation date: Oct 19, 2010 14:13:30 +0900 (JST)”
KGML version was: 0.71


Species
- path:map09020: symbol qual_pathmap09020; KEGG map09020. Original Kegg Entry
- DCC: symbol qual_DCC; KEGG hsa:1630; GeneID 1630; OMIM:120470; Ensembl ENSG00000187323; UniProt P43146 DCC; UniProt Q49AK4; hgnc HGNC:2701. Original Kegg Entry Description for “DCC, CRC18, CRCR1, IGDCC1”: deleted in colorectal carcinoma
- CASP3: symbol qual_CASP3; KEGG hsa:836; GeneID 836; OMIM:600636; Ensembl ENSG00000164305; UniProt P42574 CASP3; hgnc HGNC:1504; EC 3.4.22.56. Original Kegg Entry Description for “CASP3, CPP32, CPP32B, SCA-1”: caspase 3, apoptosis-related cysteine peptidase
- CASP9: symbol qual_CASP9; KEGG hsa:842; GeneID 842; OMIM:602234; Ensembl ENSG00000132906; UniProt P55211 CASP9; UniProt Q59GG2; UniProt B4E1A3 CASP9; hgnc HGNC:1511. Original Kegg Entry Description for “CASP9, APAF-3, APAF3, CASPASE-9c, ICE-LAP6, MCH6, PPP1R56”: caspase 9, apoptosis-related cysteine peptidase
- CDH1: symbol qual_CDH1; KEGG hsa:999; GeneID 999; OMIM:192090; Ensembl ENSG00000039068; UniProt P12830 CDH1; UniProt A8K1U7 CDH1; hgnc HGNC:1748. Original Kegg Entry Description for “CDH1, Arc-1, CD324, CDHE, ECAD, LCAM, UVO”: cadherin 1, type 1, E-cadherin (epithelial)
- CTNNB1: symbol qual_CTNNB1; KEGG hsa:1499; GeneID 1499; OMIM:116806; Ensembl ENSG00000168036; UniProt P35222 CTNNB1; hgnc HGNC:2514. Original Kegg Entry Description for “CTNNB1, CTNNB, DKFZp686D02253, FLJ25606, FLJ37923”: catenin (cadherin-associated protein), beta 1, 88kDa
- WNT: symbol qual_WNT; KEGG hsa:51384; KEGG hsa:54361; KEGG hsa:7471; KEGG hsa:7472; KEGG hsa:7473; KEGG hsa:7474; KEGG hsa:7475; KEGG hsa:7476. Original Kegg Entry Description for “WNT16”: wingless-type MMTV integration site family, member 16 Description for “WNT4, SERKAL, WNT-4”: wingless-type MMTV integration site family, member 4 Description for “WNT1, INT1”: wingless-type MMTV integration site family, member 1 Description for “WNT2, INT1L1, IRP”: wingless-type MMTV integration site family member 2 Description for “WNT3, INT4, MGC131950, MGC138321, MGC138323”: wingless-type MMTV integration site family, member 3 Description for “WNT5A, hWNT5A”: wingless-type MMTV integration site family, member 5A Description for “WNT6”: wingless-t
- CTNNA: symbol qual_CTNNA; KEGG hsa:1495; KEGG hsa:1496; KEGG hsa:29119; GeneID 1495; GeneID 1496; GeneID 29119; OMIM:116805; OMIM:114025. Original Kegg Entry Description for “CTNNA1, CAP102, FLJ36832, FLJ52416”: catenin (cadherin-associated protein), alpha 1, 102kDa Description for “CTNNA2, CAP-R, CAPR, CT114, CTNR, DKFZp686H02198”: catenin (cadherin-associated protein), alpha 2 Description for “CTNNA3, MGC26194, MGC75041, VR22”: catenin (cadherin-associated protein), alpha 3
- ITGB1: symbol qual_ITGB1; KEGG hsa:3688; GeneID 3688; OMIM:135630; Ensembl ENSG00000150093; UniProt P05556 ITGB1; hgnc HGNC:6153. Original Kegg Entry Description for “ITGB1, CD29, FNRB, GPIIA, MDF2, MSK12, VLA-BETA, VLAB”: integrin, beta 1 (fibronectin receptor, beta polypeptide, antigen CD29 includes MDF2, MSK12)
- DVL: symbol qual_DVL; KEGG hsa:1855; KEGG hsa:1856; KEGG hsa:1857; GeneID 1855; GeneID 1856; GeneID 1857; OMIM:601365; OMIM:602151. Original Kegg Entry Description for “DVL1, DVL, DVL1L1, MGC54245”: dishevelled, dsh homolog 1 (Drosophila) Description for “DVL2”: dishevelled, dsh homolog 2 (Drosophila) Description for “DVL3, KIAA0208”: dishevelled, dsh homolog 3 (Drosophila)
- COL4A4: symbol qual_COL4A4; KEGG hsa:10319; KEGG hsa:1282; KEGG hsa:1284; KEGG hsa:1286; KEGG hsa:1287; KEGG hsa:1288; KEGG hsa:22798; KEGG hsa:2335. Original Kegg Entry Description for “LAMC3, DKFZp434E202, OCCM”: laminin, gamma 3 Description for “COL4A1, arresten”: collagen, type IV, alpha 1 Description for “COL4A2, DKFZp686I14213, FLJ22259”: collagen, type IV, alpha 2 Description for “COL4A4, CA44”: collagen, type IV, alpha 4 Description for “COL4A5, ASLN, ATS, CA54, MGC167109, MGC42377”: collagen, type IV, alpha 5 Description for “COL4A6, CXDELq22.3, DELXq22.3, MGC88184”: collagen, type IV, alpha 6 Description for “LAMB4”: laminin, beta 4 Description for “FN1, CIG, DKFZp686F10164, DKFZp686H0342, DKFZp686I1370, DKFZp686O13149, ED-B, FINC
- ITGA: symbol qual_ITGA; KEGG hsa:3655; KEGG hsa:3673; KEGG hsa:3674; KEGG hsa:3675; KEGG hsa:3685; GeneID 3655; GeneID 3673; GeneID 3674. Original Kegg Entry Description for “ITGA6, CD49f, DKFZp686J01244, FLJ18737, ITGA6B, VLA-6”: integrin, alpha 6 Description for “ITGA2, BDPLT9, BR, CD49B, GPIa, VLA-2, VLAA2”: integrin, alpha 2 (CD49B, alpha 2 subunit of VLA-2 receptor) Description for “ITGA2B, BDPLT2, CD41, CD41B, GP2B, GPIIb, GT, GTA, HPA3”: integrin, alpha 2b (platelet glycoprotein IIb of IIb/IIIa complex, antigen CD41) Description for “ITGA3, CD49C, FLJ34631, FLJ34704, GAP-B3, GAPB3, MSK18, VCA-2, VL3A, VLA3a”: integrin, alpha 3 (antigen CD49C, alpha 3 subunit of VLA-3 receptor) Description for “ITGAV, CD51, DKFZp686A08142,
- PTK2: symbol qual_PTK2; KEGG hsa:5747; GeneID 5747; OMIM:600758; Ensembl ENSG00000169398; UniProt Q05397 PTK2; UniProt B4E2N6 PTK2; UniProt Q59GM6; UniProt Q658W2. Original Kegg Entry Description for “PTK2, FADK, FAK, FAK1, FRNK, PPP1R71, pp125FAK”: PTK2 protein tyrosine kinase 2
- PTEN: symbol qual_PTEN; KEGG hsa:5728; GeneID 5728; OMIM:601728; Ensembl ENSG00000171862; UniProt P60484 PTEN; UniProt F6KD01; hgnc HGNC:9588; EC 3.1.3.67. Original Kegg Entry Description for “PTEN, 10q23del, BZS, DEC, GLM2, MGC11227, MHAM, MMAC1, PTEN1, TEP1”: phosphatase and tensin homolog
- FZD: symbol qual_FZD; KEGG hsa:11211; KEGG hsa:2535; KEGG hsa:7855; KEGG hsa:7976; KEGG hsa:8321; KEGG hsa:8322; KEGG hsa:8323; KEGG hsa:8324. Original Kegg Entry Description for “FZD10, CD350, FZ-10, Fz10, FzE7, hFz10”: frizzled family receptor 10 Description for “FZD2, Fz2, fz-2, fzE2, hFz2”: frizzled family receptor 2 Description for “FZD5, C2orf31, DKFZp434E2135, HFZ5, MGC129692”: frizzled family receptor 5 Description for “FZD3, Fz-3”: frizzled family receptor 3 Description for “FZD1, DKFZp564G072, FLJ95923”: frizzled family receptor 1 Description for “FZD4, CD344, EVR1, FEVR, FZD4S, Fz-4, FzE4, GPCR, MGC34390”: frizzled family receptor 4 Description for “FZD6, FZ-6, FZ6, HFZ6, NDNC10”: frizzled family receptor 6 Description for
- APPL1: symbol qual_APPL1; KEGG hsa:26060; GeneID 26060; OMIM:604299; Ensembl ENSG00000157500; UniProt Q9UKG1 APPL1; hgnc HGNC:24035. Original Kegg Entry Description for “APPL1, APPL, DIP13alpha”: adaptor protein, phosphotyrosine interaction, PH domain and leucine zipper containing 1
- BCR: symbol qual_BCR; KEGG hsa:25; KEGG hsa:613; GeneID 25; GeneID 613; OMIM:189980; OMIM:151410; Ensembl ENSG00000097007; Ensembl ENSG00000186716. Original Kegg Entry Description for “ABL1, ABL, JTK7, bcr/abl, c-ABL, p150, v-abl”: c-abl oncogene 1, non-receptor tyrosine kinase (EC:2.7.10.2) Description for “BCR, ALL, BCR1, CML, D22S11, D22S662, FLJ16453, PHL”: breakpoint cluster region
- CRK: symbol qual_CRK; KEGG hsa:1398; KEGG hsa:1399; GeneID 1398; GeneID 1399; OMIM:164762; OMIM:602007; Ensembl ENSG00000167193; Ensembl ENSG00000099942. Original Kegg Entry Description for “CRK, CRKII”: v-crk sarcoma virus CT10 oncogene homolog (avian) Description for “CRKL”: v-crk sarcoma virus CT10 oncogene homolog (avian)-like
- CBL: symbol qual_CBL; KEGG hsa:23624; KEGG hsa:867; KEGG hsa:868; GeneID 23624; GeneID 867; GeneID 868; OMIM:608453; OMIM:165360. Original Kegg Entry Description for “CBLC, CBL-3, CBL-SL, RNF57”: Cas-Br-M (murine) ecotropic retroviral transforming sequence c Description for “CBL, C-CBL, CBL2, NSLL, RNF55”: Cas-Br-M (murine) ecotropic retroviral transforming sequence Description for “CBLB, Cbl-b, DKFZp686J10223, DKFZp779A0729, DKFZp779F1443, FLJ36865, FLJ41152, RNF56”: Cas-Br-M (murine) ecotropic retroviral transforming sequence b
- PIK3: symbol qual_PIK3; KEGG hsa:23533; KEGG hsa:5290; KEGG hsa:5291; KEGG hsa:5293; KEGG hsa:5294; KEGG hsa:5295; KEGG hsa:5296; KEGG hsa:8503. Original Kegg Entry Description for “PIK3R5, F730038I15Rik, FLJ26116, FOAP-2, P101-PI3K, p101”: phosphoinositide-3-kinase, regulatory subunit 5 Description for “PIK3CA, MGC142161, MGC142163, PI3K, p110-alpha”: phosphoinositide-3-kinase, catalytic, alpha polypeptide Description for “PIK3CB, DKFZp779K1237, MGC133043, P110BETA, PI3K, PI3KBETA, PIK3C1”: phosphoinositide-3-kinase, catalytic, beta polypeptide (EC:2.7.1.153) Description for “PIK3CD, P110DELTA, PI3K, p110D”: phosphoinositide-3-kinase, catalytic, delta polypeptide (EC:2.7.1.153) Description for “PIK3CG, PI3CG, PI3K, PI3Kgamma, PIK3”: p
- STAT5: symbol qual_STAT5; KEGG hsa:6776; KEGG hsa:6777; GeneID 6776; GeneID 6777; OMIM:601511; OMIM:604260; Ensembl ENSG00000126561; Ensembl ENSG00000173757. Original Kegg Entry Description for “STAT5A, MGF, STAT5”: signal transducer and activator of transcription 5A Description for “STAT5B, STAT5”: signal transducer and activator of transcription 5B
- JAK1: symbol qual_JAK1; KEGG hsa:3716; GeneID 3716; OMIM:147795; Ensembl ENSG00000162434; UniProt P23458 JAK1; hgnc HGNC:6190; EC 2.7.10.2. Original Kegg Entry Description for “JAK1, JAK1A, JAK1B, JTK3”: Janus kinase 1 (EC:2.7.10.2)
- EGFR: symbol qual_EGFR; KEGG hsa:1956; GeneID 1956; OMIM:131550; Ensembl ENSG00000146648; UniProt P00533 EGFR; hgnc HGNC:3236; EC 2.7.10.1. Original Kegg Entry Description for “EGFR, ERBB, ERBB1, HER1, PIG61, mENA”: epidermal growth factor receptor
- ERBB2: symbol qual_ERBB2; KEGG hsa:2064; GeneID 2064; OMIM:164870; Ensembl ENSG00000141736; UniProt P04626 ERBB2; hgnc HGNC:3430; EC 2.7.10.1. Original Kegg Entry Description for “ERBB2, CD340, HER-2, HER-2/neu, HER2, MLN_19, NEU, NGL, TKR1”: v-erb-b2 erythroblastic leukemia viral oncogene homolog 2, neuro/glioblastoma derived oncogene homolog (avian)
- PDGFR: symbol qual_PDGFR; KEGG hsa:5156; KEGG hsa:5159; GeneID 5156; GeneID 5159; OMIM:173490; OMIM:173410; Ensembl ENSG00000134853; Ensembl ENSG00000113721. Original Kegg Entry Description for “PDGFRA, CD140A, MGC74795, PDGFR2, RHEPDGFRA”: platelet-derived growth factor receptor, alpha polypeptide (EC:2.7.10.1) Description for “PDGFRB, CD140B, JTK12, PDGFR, PDGFR1”: platelet-derived growth factor receptor, beta polypeptide
- IGF1R: symbol qual_IGF1R; KEGG hsa:3480; GeneID 3480; OMIM:147370; Ensembl ENSG00000140443; UniProt P08069 IGF1R; hgnc HGNC:5465; EC 2.7.10.1. Original Kegg Entry Description for “IGF1R, CD221, IGFIR, IGFR, JTK13, MGC142170, MGC142172, MGC18216”: insulin-like growth factor 1 receptor
- KIT: symbol qual_KIT; KEGG hsa:3815; GeneID 3815; OMIM:164920; Ensembl ENSG00000157404; UniProt P10721 KIT; hgnc HGNC:6342; EC 2.7.10.1. Original Kegg Entry Description for “KIT, C-Kit, CD117, PBT, SCFR”: v-kit Hardy-Zuckerman 4 feline sarcoma viral oncogene homolog
- FLT3: symbol qual_FLT3; KEGG hsa:2322; GeneID 2322; OMIM:136351; Ensembl ENSG00000122025; UniProt P36888 FLT3; hgnc HGNC:3765; EC 2.7.10.1. Original Kegg Entry Description for “FLT3, CD135, FLK-2, FLK2, STK1”: fms-related tyrosine kinase 3 (EC:2.7.10.1)
- MET: symbol qual_MET; KEGG hsa:4233; GeneID 4233; OMIM:164860; Ensembl ENSG00000105976; UniProt P08581 MET; UniProt A1L467 MET; hgnc HGNC:7029; EC 2.7.10.1. Original Kegg Entry Description for “MET, AUTS9, HGFR, RCCP2, c-Met”: met proto-oncogene (hepatocyte growth factor receptor) (EC:2.7.10.1)
- FGFR: symbol qual_FGFR; KEGG hsa:2260; KEGG hsa:2261; KEGG hsa:2263; GeneID 2260; GeneID 2261; GeneID 2263; OMIM:136350; OMIM:134934. Original Kegg Entry Description for “FGFR1, BFGFR, CD331, CEK, FGFBR, FGFR-1, FLG, FLJ99988, FLT-2, FLT2, HBGFR, KAL2, N-SAM, OGD, bFGF-R-1”: fibroblast growth factor receptor 1 Description for “FGFR3, ACH, CD333, CEK2, HSFGFR3EX, JTK4”: fibroblast growth factor receptor 3 (EC:2.7.10.1) Description for “FGFR2, BEK, BFR-1, CD332, CEK3, CFD1, ECT1, FLJ98662, JWS, K-SAM, KGFR, TK14, TK25”: fibroblast growth factor receptor 2
- NTRK1: symbol qual_NTRK1; KEGG hsa:10342; KEGG hsa:4914; KEGG hsa:7170; KEGG hsa:7175; GeneID 10342; GeneID 4914; GeneID 7170; GeneID 7175. Original Kegg Entry Description for “TFG, FLJ36137, TF6, TRKT3”: TRK-fused gene Description for “NTRK1, DKFZp781I14186, MTC, TRK, TRK1, TRKA, Trk-A, p140-TrkA”: neurotrophic tyrosine kinase, receptor, type 1 Description for “TPM3, FLJ41118, MGC14582, MGC3261, MGC72094, NEM1, OK/SW-cl.5, TM-5, TM3, TM30, TM30nm, TM5, TPMsk3, TRK, hTM5, hscp30”: tropomyosin 3 Description for “TPR”: translocated promoter region (to activated MET oncogene)
- TGFA: symbol qual_TGFA; KEGG hsa:7039; GeneID 7039; OMIM:190170; Ensembl ENSG00000163235; UniProt P01135 TGFA; hgnc HGNC:11765. Original Kegg Entry Description for “TGFA, TFGA”: transforming growth factor, alpha
- EGF: symbol qual_EGF; KEGG hsa:1950; GeneID 1950; OMIM:131530; Ensembl ENSG00000138798; UniProt P01133 EGF; UniProt E7EVD2 EGF; hgnc HGNC:3229. Original Kegg Entry Description for “EGF, HOMG4, URG”: epidermal growth factor
- HGF: symbol qual_HGF; KEGG hsa:3082; GeneID 3082; OMIM:142409; Ensembl ENSG00000019991; UniProt P14210 HGF; hgnc HGNC:4893. Original Kegg Entry Description for “HGF, DFNB39, F-TCF, HGFB, HPTA, SF”: hepatocyte growth factor (hepapoietin A; scatter factor)
- PDGF: symbol qual_PDGF; KEGG hsa:5154; KEGG hsa:5155; GeneID 5154; GeneID 5155; OMIM:173430; OMIM:190040; Ensembl ENSG00000197461; Ensembl ENSG00000100311. Original Kegg Entry Description for “PDGFA, PDGF-A, PDGF1”: platelet-derived growth factor alpha polypeptide Description for “PDGFB, FLJ12858, PDGF2, SIS, SSV, c-sis”: platelet-derived growth factor beta polypeptide
- IGF1: symbol qual_IGF1; KEGG hsa:3479; GeneID 3479; OMIM:147440; Ensembl ENSG00000017427; UniProt P05019 IGF1; UniProt Q59GC5; UniProt Q5U743; UniProt E9PD02 IGF1. Original Kegg Entry Description for “IGF1, IGF-I, IGF1A, IGFI”: insulin-like growth factor 1 (somatomedin C)
- AR: symbol qual_AR; KEGG hsa:367; GeneID 367; OMIM:313700; Ensembl ENSG00000169083; UniProt P10275 AR; UniProt F1D8N5; hgnc HGNC:644. Original Kegg Entry Description for “AR, AIS, DHTR, HUMARA, HYSP1, KD, NR3C4, SBMA, SMAX1, TFM”: androgen receptor
- HSP90: symbol qual_HSP90; KEGG hsa:3320; KEGG hsa:3326; KEGG hsa:7184; GeneID 3320; GeneID 3326; GeneID 7184; OMIM:140571; OMIM:140572. Original Kegg Entry Description for “HSP90AA1, FLJ31884, HSP86, HSP89A, HSP90A, HSP90N, HSPC1, HSPCA, HSPCAL1, HSPCAL4, HSPN, Hsp89, Hsp90, LAP2”: heat shock protein 90kDa alpha (cytosolic), class A member 1 Description for “HSP90AB1, D6S182, FLJ26984, HSP90-BETA, HSP90B, HSPC2, HSPCB”: heat shock protein 90kDa alpha (cytosolic), class B member 1 Description for “HSP90B1, ECGP, GP96, GRP94, TRA1”: heat shock protein 90kDa beta (Grp94), member 1
- GSK3B: symbol qual_GSK3B; KEGG hsa:2932; GeneID 2932; OMIM:605004; Ensembl ENSG00000082701; UniProt P49841 GSK3B; UniProt Q6FI27; hgnc HGNC:4617; EC 2.7.11.26. Original Kegg Entry Description for “GSK3B”: glycogen synthase kinase 3 beta
- AXIN: symbol qual_AXIN; KEGG hsa:8312; KEGG hsa:8313; GeneID 8312; GeneID 8313; OMIM:603816; OMIM:604025; Ensembl ENSG00000103126; Ensembl ENSG00000168646. Original Kegg Entry Description for “AXIN1, AXIN, MGC52315, PPP1R49”: axin 1 Description for “AXIN2, AXIL, DKFZp781B0869, MGC10366, MGC126582”: axin 2
- APC: symbol qual_APC; KEGG hsa:10297; KEGG hsa:324; GeneID 10297; GeneID 324; OMIM:612034; OMIM:611731; Ensembl ENSG00000115266; Ensembl ENSG00000134982. Original Kegg Entry Description for “APC2, APCL”: adenomatosis polyposis coli 2 Description for “APC, BTPS2, DP2, DP2.5, DP3, GS, PPP1R46”: adenomatous polyposis coli
- IKBKG: symbol qual_IKBKG; KEGG hsa:1147; KEGG hsa:3551; KEGG hsa:8517; GeneID 1147; GeneID 3551; GeneID 8517; OMIM:600664; OMIM:603258. Original Kegg Entry Description for “CHUK, IKBKA, IKK-alpha, IKK1, IKKA, NFKBIKA, TCF16”: conserved helix-loop-helix ubiquitous kinase Description for “IKBKB, FLJ33771, FLJ36218, FLJ38368, FLJ40509, IKK-beta, IKK2, IKKB, MGC131801, NFKBIKB”: inhibitor of kappa light polypeptide gene enhancer in B-cells, kinase beta (EC:2.7.11.10) Description for “IKBKG, AMCBX1, FIP-3, FIP3, Fip3p, IKK-gamma, IP, IP1, IP2, IPD2, NEMO”: inhibitor of kappa light polypeptide gene enhancer in B-cells, kinase gamma
- MTOR: symbol qual_MTOR; KEGG hsa:2475; GeneID 2475; OMIM:601231; Ensembl ENSG00000198793; UniProt P42345 MTOR; hgnc HGNC:3942; EC 2.7.11.1. Original Kegg Entry Description for “MTOR, FLJ44809, FRAP, FRAP1, FRAP2, RAFT1, RAPT1”: mechanistic target of rapamycin (serine/threonine kinase) (EC:2.7.11.1)
- BAD: symbol qual_BAD; KEGG hsa:572; GeneID 572; OMIM:603167; Ensembl ENSG00000002330; UniProt Q92934 BAD; UniProt Q6FH21 BAD; hgnc HGNC:936. Original Kegg Entry Description for “BAD, BBC2, BCL2L8”: BCL2-associated agonist of cell death
- MDM2: symbol qual_MDM2; KEGG hsa:4193; GeneID 4193; OMIM:164785; Ensembl ENSG00000135679; UniProt Q00987 MDM2; hgnc HGNC:6973; EC 6.3.2.19. Original Kegg Entry Description for “MDM2, HDMX, MGC5370, MGC71221, hdm2”: Mdm2 p53 binding protein homolog (mouse)
- CDKN1B: symbol qual_CDKN1B; KEGG hsa:1027; GeneID 1027; OMIM:600778; Ensembl ENSG00000111276; UniProt P46527 CDKN1B; UniProt Q6I9V6; hgnc HGNC:1785. Original Kegg Entry Description for “CDKN1B, CDKN4, KIP1, MEN1B, MEN4, P27KIP1”: cyclin-dependent kinase inhibitor 1B (p27, Kip1)
- BCL2L1: symbol qual_BCL2L1; KEGG hsa:598; GeneID 598; OMIM:600039; Ensembl ENSG00000171552; UniProt Q07817 BCL2L1; UniProt Q5TE63; hgnc HGNC:992. Original Kegg Entry Description for “BCL2L1, BCL-XL/S, BCL2L, BCLX, BCLXL, BCLXS, Bcl-X, DKFZp781P2092, PPP1R52, bcl-xL, bcl-xS”: BCL2-like 1
- STAT3: symbol qual_STAT3; KEGG hsa:6774; GeneID 6774; OMIM:102582; Ensembl ENSG00000168610; UniProt P40763 STAT3; hgnc HGNC:11364. Original Kegg Entry Description for “STAT3, APRF, FLJ20882, HIES, MGC16063”: signal transducer and activator of transcription 3 (acute-phase response factor)
- STAT1: symbol qual_STAT1; KEGG hsa:6772; GeneID 6772; OMIM:600555; Ensembl ENSG00000115415; UniProt P42224 STAT1; hgnc HGNC:11362. Original Kegg Entry Description for “STAT1, CANDF7, DKFZp686B04100, ISGF-3, STAT91”: signal transducer and activator of transcription 1, 91kDa
- GRB2: symbol qual_GRB2; KEGG hsa:2885; GeneID 2885; OMIM:108355; Ensembl ENSG00000177885; UniProt P62993 GRB2; UniProt B0LPF3; hgnc HGNC:4566. Original Kegg Entry Description for “GRB2, ASH, EGFRBP-GRB2, Grb3-3, MST084, MSTP084, NCKAP2”: growth factor receptor-bound protein 2
- SOS: symbol qual_SOS; KEGG hsa:6654; KEGG hsa:6655; GeneID 6654; GeneID 6655; OMIM:182530; OMIM:601247; Ensembl ENSG00000115904; Ensembl ENSG00000100485. Original Kegg Entry Description for “SOS1, GF1, GGF1, GINGF, HGF, NS4”: son of sevenless homolog 1 (Drosophila) Description for “SOS2, FLJ25596”: son of sevenless homolog 2 (Drosophila)
- NRAS: symbol qual_NRAS; KEGG hsa:3265; KEGG hsa:3845; KEGG hsa:4893; GeneID 3265; GeneID 3845; GeneID 4893; OMIM:190020; OMIM:190070. Original Kegg Entry Description for “HRAS, C-BAS/HAS, C-H-RAS, C-HA-RAS1, CTLO, H-RASIDX, HAMSV, HRAS1, K-RAS, N-RAS, RASH1”: v-Ha-ras Harvey rat sarcoma viral oncogene homolog Description for “KRAS, C-K-RAS, K-RAS2A, K-RAS2B, K-RAS4A, K-RAS4B, KI-RAS, KRAS1, KRAS2, NS, NS3, RASK2”: v-Ki-ras2 Kirsten rat sarcoma viral oncogene homolog Description for “NRAS, ALPS4, N-ras, NRAS1, NS6”: neuroblastoma RAS viral (v-ras) oncogene homolog
- BRAF: symbol qual_BRAF; KEGG hsa:369; KEGG hsa:5894; KEGG hsa:673; GeneID 369; GeneID 5894; GeneID 673; OMIM:311010; OMIM:164760. Original Kegg Entry Description for “ARAF, A-RAF, ARAF1, PKS2, RAFA1”: v-raf murine sarcoma 3611 viral oncogene homolog (EC:2.7.11.1) Description for “RAF1, CRAF, NS5, Raf-1, c-Raf”: v-raf-1 murine leukemia viral oncogene homolog 1 Description for “BRAF, B-RAF1, BRAF1, FLJ95109, MGC126806, MGC138284, NS7, RAFB1”: v-raf murine sarcoma viral oncogene homolog B1 (EC:2.7.11.1)
- MAP2K: symbol qual_MAP2K; KEGG hsa:5604; KEGG hsa:5605; GeneID 5604; GeneID 5605; OMIM:176872; OMIM:601263; Ensembl ENSG00000169032; Ensembl ENSG00000126934. Original Kegg Entry Description for “MAP2K1, MAPKK1, MEK1, MKK1, PRKMK1”: mitogen-activated protein kinase kinase 1 (EC:2.7.12.2) Description for “MAP2K2, FLJ26075, MAPKK2, MEK2, MKK2, PRKMK2”: mitogen-activated protein kinase kinase 2 (EC:2.7.12.2)
- RASSF5: symbol qual_RASSF5; KEGG hsa:83593; GeneID 83593; OMIM:607020; Ensembl ENSG00000136653; UniProt Q8WWW0 RASSF5; hgnc HGNC:17609. Original Kegg Entry Description for “RASSF5, MGC10823, MGC17344, Maxp1, NORE1, NORE1A, NORE1B, RAPL, RASSF3”: Ras association (RalGDS/AF-6) domain family member 5
- RASSF1: symbol qual_RASSF1; KEGG hsa:11186; GeneID 11186; OMIM:605082; Ensembl ENSG00000068028; UniProt Q9NS23 RASSF1; UniProt Q5TZT2 RASSF1; hgnc HGNC:9882. Original Kegg Entry Description for “RASSF1, 123F2, NORE2A, RASSF1A, RDA32, REH3P21”: Ras association (RalGDS/AF-6) domain family member 1
- NFKBIA: symbol qual_NFKBIA; KEGG hsa:4792; GeneID 4792; OMIM:164008; Ensembl ENSG00000100906; UniProt P25963 NFKBIA; hgnc HGNC:7797. Original Kegg Entry Description for “NFKBIA, IKBA, MAD-3, NFKBI”: nuclear factor of kappa light polypeptide gene enhancer in B-cells inhibitor, alpha
- RELA: symbol qual_RELA; KEGG hsa:4790; KEGG hsa:4791; KEGG hsa:5970; GeneID 4790; GeneID 4791; GeneID 5970; OMIM:164011; OMIM:164012. Original Kegg Entry Description for “NFKB1, DKFZp686C01211, EBP-1, KBF1, MGC54151, NF-kappa-B, NF-kappaB, NFKB-p105, NFKB-p50, NFkappaB, p105, p50”: nuclear factor of kappa light polypeptide gene enhancer in B-cells 1 Description for “NFKB2, H2TF1, LYT-10, LYT10, p52”: nuclear factor of kappa light polypeptide gene enhancer in B-cells 2 (p49/p100) Description for “RELA, MGC131774, NFKB3, p65”: v-rel reticuloendotheliosis viral oncogene homolog A (avian)
- STK4: symbol qual_STK4; KEGG hsa:6789; GeneID 6789; OMIM:604965; Ensembl ENSG00000101109; UniProt Q13043 STK4; hgnc HGNC:11408; EC 2.7.11.6; EC 2.7.11.1. Original Kegg Entry Description for “STK4, DKFZp686A2068, KRS2, MST1, YSK3”: serine/threonine kinase 4 (EC:2.7.11.1)
- CCND1: symbol qual_CCND1; KEGG hsa:595; GeneID 595; OMIM:168461; Ensembl ENSG00000110092; UniProt P24385 CCND1; UniProt Q6FI00; hgnc HGNC:1582. Original Kegg Entry Description for “CCND1, BCL1, D11S287E, PRAD1, U21B31”: cyclin D1
- CCDC6: symbol qual_CCDC6; KEGG hsa:5979; KEGG hsa:8030; KEGG hsa:8031; GeneID 5979; GeneID 8030; GeneID 8031; OMIM:164761; OMIM:601985. Original Kegg Entry Description for “RET, CDHF12, CDHR16, HSCR1, MEN2A, MEN2B, MTC1, PTC, RET-ELE1, RET51”: ret proto-oncogene Description for “CCDC6, D10S170, FLJ32286, H4, PTC, TPC, TST1”: coiled-coil domain containing 6 Description for “NCOA4, ARA70, DKFZp762E1112, ELE1, PTC3, RFG”: nuclear receptor coactivator 4
- PLCG: symbol qual_PLCG; KEGG hsa:5335; KEGG hsa:5336; GeneID 5335; GeneID 5336; OMIM:172420; OMIM:600220; Ensembl ENSG00000124181; Ensembl ENSG00000197943. Original Kegg Entry Description for “PLCG1, NCKAP3, PLC-II, PLC1, PLC148, PLCgamma1”: phospholipase C, gamma 1 (EC:3.1.4.11) Description for “PLCG2”: phospholipase C, gamma 2 (phosphatidylinositol-specific) (EC:3.1.4.11)
- RALGDS: symbol qual_RALGDS; KEGG hsa:5900; GeneID 5900; OMIM:601619; Ensembl ENSG00000160271; UniProt Q12967 RALGDS; UniProt Q6KH11 RALGDS; UniProt Q6PCE1 RALGDS; UniProt Q6ZSD5 RALGDS. Original Kegg Entry Description for “RALGDS, FLJ20922, RGDS, RGF, RalGEF”: ral guanine nucleotide dissociation stimulator
- RAL: symbol qual_RAL; KEGG hsa:5898; KEGG hsa:5899; GeneID 5898; GeneID 5899; OMIM:179550; OMIM:179551; Ensembl ENSG00000006451; Ensembl ENSG00000144118. Original Kegg Entry Description for “RALA, MGC48949, RAL”: v-ral simian leukemia viral oncogene homolog A (ras related) Description for “RALB”: v-ral simian leukemia viral oncogene homolog B (ras related; GTP binding protein)
- RAC2: symbol qual_RAC2; KEGG hsa:387; KEGG hsa:5879; KEGG hsa:5880; KEGG hsa:5881; GeneID 387; GeneID 5879; GeneID 5880; GeneID 5881. Original Kegg Entry Description for “RHOA, ARH12, ARHA, RHO12, RHOH12”: ras homolog gene family, member A Description for “RAC1, MGC111543, Rac-1, TC-25, p21-Rac1”: ras-related C3 botulinum toxin substrate 1 (rho family, small GTP binding protein Rac1) Description for “RAC2, EN-7, Gx, HSPC022”: ras-related C3 botulinum toxin substrate 2 (rho family, small GTP binding protein Rac2) Description for “RAC3”: ras-related C3 botulinum toxin substrate 3 (rho family, small GTP binding protein Rac3)
- RALBP1: symbol qual_RALBP1; KEGG hsa:10928; GeneID 10928; OMIM:605801; Ensembl ENSG00000017797; UniProt Q15311 RALBP1; hgnc HGNC:9841. Original Kegg Entry Description for “RALBP1, RIP1, RLIP1, RLIP76”: ralA binding protein 1
- PLD1: symbol qual_PLD1; KEGG hsa:5337; GeneID 5337; OMIM:602382; Ensembl ENSG00000075651; UniProt Q13393 PLD1; UniProt Q59EA4; hgnc HGNC:9067; EC 3.1.4.4. Original Kegg Entry Description for “PLD1”: phospholipase D1, phosphatidylcholine-specific (EC:3.1.4.4)